Reaction: terpendole G + an oxidized flavin + 2 H2O = terpendole F + a reduced flavin + O2
Not balanced or not checked.

The same reaction in each source database:
- MetaCyc: terpendole F + a reduced [NADPH-hemoprotein reductase] + dioxygen => terpendole G + an oxidized [NADPH-hemoprotein reductase] + 2 H2O

Names: terpendole F oxidase

Source identifiers: MetaCyc RXN-15956
MetaNetX MNXR119739
